Pathway figure: Flow chart for the functions of miR-4429 and DLX1 in PCa cells
Paper: MicroRNA-4429 suppresses proliferation of prostate cancer cells by targeting distal-less homeobox 1 and inactivating the Wnt/β-catenin pathway. Jinguo Wang, et al. BMC Urol. 2021;21:40. PMC7980590, F6
Candidate Homo sapiens genes, from OCR of the figure and alias matching: IMPACT, DLX1, CTNNB1

Caption: A flow chart for the functions of miR-4429 and DLX1 in PCa cells
